FAP: Adipogenic transcriptional cascade
Organism: Homo sapiens
SIGNOR pathway: SIGNOR-FapATC

Adipocyte differentiation is a highly orchestrated process. The best understood regulators of adipogenesis are the transcription factors that inhibit or promote this process. To date, over two dozen transcription factors have been shown to play a role in adipocyte development. While peroxisome proliferator-activated receptor gamma (PPARγ) is undoubtedly the most important transcriptional modulator of adipocyte development in all types of adipose tissue, members of the CCAAT/enhancer-binding protein, Krüppel-like transcription factor, signal transducer and activator of transcription, GATA, early B cell factor and interferon-regulatory factor families also regulate adipogenesis (Mota de Sa et al Compr Physiol. 2017 16;7(2):635-674).

Causal relations, from stimulus to outcome:
- NR3C1 (Glucocorticoid receptor) up-regulates the quantity of PPARG by transcriptional regulation (indirect).
  Evidence (PMID 8754811; Mus musculus, 3T3-L1 cell): Induction of peroxisome proliferator-activated receptor gamma during the conversion of 3T3 fibroblasts into adipocytes is mediated by C/EBPbeta, C/EBPdelta, and glucocorticoids. The dose of DEX required to promote maximal expression of PPARg mRNA is approximately 10 nM, which is within the range of the Kd for the association of DEX with the glucocorticoid receptor in 3T3-L1 cells.
- NR3C1 up-regulates the activity of CEBPB by binding.
  Evidence (PMID 9428795; Rattus norvegicus): We have shown that one of the functions of the GR to activate transcription of the AGP gene is to recruit C/EBPbeta and to maintain it bound at its target DNA sequences (SRU)
  Evidence (PMID 11279134; Mus musculus, 3T3-L1 cell): The differentiation of 3T3-L1 preadipocytes is regulated in part by a cascade of transcriptional events involving activation of the CCAAT/enhancer-binding proteins (C/EBPs) and peroxisome proliferator-activated receptor gamma (PPARgamma) by dexamethasone (DEX), 3-isobutyl-1-methylxanthine (MIX), and insulin
- NR3C1 increases the expression of CEBPA by transcriptional regulation.
  Evidence (PMID 27777311; Mus musculus, preadipocyte cell line): We show that in addition, DEX-bound GR directly promotes the expression of adipogenic TFs, including C/EBPβ, Klf5, Klf9, and C/EBPα
  Evidence (PMID 11279134; Mus musculus, 3T3-L1 cell): The differentiation of 3T3-L1 preadipocytes is regulated in part by a cascade of transcriptional events involving activation of the CCAAT/enhancer-binding proteins (C/EBPs) and peroxisome proliferator-activated receptor gamma (PPARgamma) by dexamethasone (DEX), 3-isobutyl-1-methylxanthine (MIX), and insulin
- NR3C1 increases the expression of PPARG by transcriptional regulation (indirect).
  Evidence (PMID 11279134; Mus musculus, 3T3-L1 cell): The differentiation of 3T3-L1 preadipocytes is regulated in part by a cascade of transcriptional events involving activation of the CCAAT/enhancer-binding proteins (C/EBPs) and peroxisome proliferator-activated receptor gamma (PPARgamma) by dexamethasone (DEX), 3-isobutyl-1-methylxanthine (MIX), and insulin
  Evidence (PMID 27777311; Mus musculus, preadipocyte cell line): We observed GR binding on or near Cebpβ, Cebpδ, Klf5, Klf9, Cebpα, and Pparγ gene loci at 4 h but not at 0 h of adipogenesis. Thus, at least one of the mechanisms by which GR promotes adipogenesis in culture is by directly activating the expression of multiple adipogenic TFs.
  Evidence (PMID 10649448; Mus musculus, 3T3-L1 cell): The dose of DEX required to promote maximal expression of PPARg mRNA is approximately 10 nM, which is within the range of the Kd for the association of DEX with the glucocorticoid receptor in 3T3-L1 cells
- NR3C1 increases the expression of RXRA by transcriptional regulation (indirect).
  Evidence (PMID 12573484; Homo sapiens): Physiological concentrations of glucocorticoids increase cellular cyp2c9 (and cyp3a5) but also car, rxr and pxr levels via a gr-mediated mechanism
- NR3C1 increases the expression of CEBPB by transcriptional regulation (indirect).
  Evidence (PMID 27777311; Mus musculus, preadipocyte cell line): We show that in addition, DEX-bound GR directly promotes the expression of adipogenic TFs, including C/EBPβ, Klf5, Klf9, and C/EBPα.
- NR3C1 up-regulates the quantity of CEBPD by transcriptional regulation.
  Evidence (PMID 1840554; Mus musculus, 3T3-L1 cell): The expression levels of both C/EBPB and C/EBPD are increased dramatically during the time of hormonal stimulation (see Fig. 8). Furthermore, the C/EBPB- and C/EBPD encoding genes are activated directly by adipogenic hormones
  Evidence (PMID 10649448; Mus musculus, 3T3-L1 cell): We conclude that glucocorticoid-induced adipogenesis from bone marrow stromal cells is mediated through a reaction cascade in which dexamethasone transcriptionally activates C/EBPδ; C/EBPδ then binds to PPARγ2 promoter and transactivates PPARγ2 gene expression.
- NR3C1 increases the expression of KLF5 by transcriptional regulation.
  Evidence (PMID 27777311; Mus musculus, preadipocyte cell line): We show that in addition, DEX-bound GR directly promotes the expression of adipogenic TFs, including C/EBPβ, Klf5, Klf9, and C/EBPα
- CREB1 (Cyclic AMP-responsive element-binding protein 1) increases the expression of CEBPB by transcriptional regulation (indirect).
  Evidence (PMID 14593102; Mus musculus, MEF cell): Expression of constitutively active CREB strongly activated C/EBPbeta promoter-reporter genes, induced expression of endogenous C/EBPbeta, and caused adipogenesis in the absence of the hormonal inducers normally required
- GATA2 (Endothelial transcription factor GATA-2) increases the expression of GATA2 by transcriptional regulation (indirect).
  Evidence (PMID 27545880; Homo sapiens): GATA-2 phosphorylation facilitates GATA-2 chromatin occupancy at GATA-2 target genes. GATA-2 stimulates GATA2 transcription through positive autoregulation
- GATA2 down-regulates the activity of PPARG.
  Evidence (PMID 20510530; Homo sapiens): GATA2 interacts directly with PPARG and C/EBP a , which may deplete PPARG involved in the promotion of adipogenesis
- GATA2 down-regulates Adipogenesis (phenotype) (indirect).
  Evidence (PMID 11021798; Mus musculus): Constitutive gata-2 and gata-3 expression suppressed adipocyte differentiation and trapped cells at the preadipocyte stage.
- GATA2 down-regulates the quantity of PPARG by transcriptional regulation.
  Evidence (PMID 19772889; Homo sapiens): These findings indicate that fatty marrow replacement in AA patients can be explained by downregulation of GATA-2 and overexpression of PPARgamma in MSCs. Decreased expression of GATA-2 might be responsible for the pathogenesis and development of the clinical features of the disease.
- GATA3 (Trans-acting T-cell-specific transcription factor GATA-3) up-regulates GATA3.
  Evidence (PMID 16386358; Homo sapiens): Experimental data indeed supports the existence of a positive circuit involvingGATA-3 that excludes IL-4 and STAT-6, specifically in mouse cells
- GATA3 down-regulates CEBPB by binding.
  Evidence (PMID 15632071; Mus musculus): In the present study, we demonstrate that both gata-2 and gata-3 form protein complexes with ccaat/enhancer binding protein alpha (c/ebpalpha) and c/ebpbeta, members of a family of transcription factors that are integral to adipogenesis. []the interaction between gata and c/ebp factors is critical for the ability of gata to suppress adipocyte differentiation.
- GATA3 down-regulates PPARG by transcriptional regulation (indirect).
  Evidence (PMID 15632071; Homo sapiens): Constitutive expression of both gata-2 and gata-3 suppressed adipocyte differentiation, partially through direct binding to the peroxisome proliferator-activated receptor gamma (ppargamma) promoter and suppression of its basal activity
- GATA3 down-regulates CEBPA by binding.
  Evidence (PMID 17139329; Homo sapiens): Whereas others, such as GATA2/3 and SMAD3, physically interact with C/EBPα to inhibit its transcriptional activity on the Pparg2 promoter.
- GATA3 represses the expression of PPARG by transcriptional regulation (indirect).
  Evidence (PMID 15632071; Mus musculus): Constitutive expression of both gata-2 and gata-3 suppressed adipocyte differentiation, partially through direct binding to the peroxisome proliferator-activated receptor gamma (ppargamma) promoter and suppression of its basal activity
- GATA3 down-regulates Adipogenesis (phenotype) (indirect).
  Evidence (PMID 11021798; Mus musculus): Constitutive gata-2 and gata-3 expression suppressed adipocyte differentiation and trapped cells at the preadipocyte stage.
- RXRB (Retinoic acid receptor RXR-beta) up-regulates PPARG by binding.
  Evidence (PMID 11237216; Homo sapiens): Although the three ppar subtypes are closely related and bind to similar dna response elements as heterodimers with the 9-cis retinoic acid receptor rxr, each subserves a distinct physiology
  Evidence (PMID 10882139; Homo sapiens): The nuclear receptor ppargamma/rxralpha heterodimer regulates glucose and lipid homeostasis
- FOXO1 (Forkhead box protein O1) down-regulates Adipogenesis (phenotype) (indirect).
  Evidence (PMID 12530968; Mus musculus): The present data provide a direct link between insulin signaling through Irs _ PI 3-kinase _ Akt and adipogenesis through Foxo1 phosphorylation. Inhibition of Foxo1 via phosphorylation appears to be required during the clonal expansion phase, and our data show that unrestrained Foxo1 activity prevents terminal differentiation.
  Evidence (PMID 12530968; Mus musculus): Constitutively active Foxo1 prevents the differentiation of preadipocytes, while dominant-negative Foxo1 restores adipocyte differentiation of fibroblasts from insulin receptor-deficient mice.
  Evidence (PMID 18423396; Mus musculus): Akt1/Pkb-alpha was found to be the major regulator of phosphorylation and nuclear export of Foxo1, whose presence in the nucleus strongly attenuates adipocyte differentiation.
- FOXO1 represses the expression of PPARG by transcriptional regulation (indirect).
  Evidence (PMID 16670091; Rattus norvegicus): FOXO1 coexpression dose-dependently repressed transcription from either the PPARgamma 1 or PPARgamma2 promoter reporter by 65%, whereas insulin (100 nm, 20-24 h) either partially or completely reversed this effect.
- CEBPB (CCAAT/enhancer-binding protein beta) up-regulates Adipogenesis (phenotype) (indirect).
  Evidence (PMID 11884404): Overexpression and ribozyme-mediated targeting of transcriptional coactivators CREB-binding protein and p300 revealed their indispensable roles in adipocyte differentiation through the regulation of peroxisome proliferator-activated receptor gamma.
  Evidence (PMID 25451943; Mus musculus, 3T3-L1 cell): Adipogenesis is controlled by a transcriptional cascade composed of a large number of transcriptional factors, among which CCAAT/enhancer-binding protein (C/EBP) β plays an essential role.
- CEBPB up-regulates the quantity of PPARG by transcriptional regulation.
  Evidence (PMID 16431920; Mus musculus): These data suggest that c/CEBP beta activates a single unified pathway of adipogenesis involving its stimulation of PPARgamma expression, which then activates C/EBP alpha expression by dislodging HDAC1 from the promoter for degradation in the proteasome
  Evidence (PMID 7557387; Mus musculus): Induction of C/EBP beta DNA-binding activity in NIH-3T3 beta 2 cells exposed to dexamethasone in the presence of insulin and fetal bovine serum activates the expression of an adipocyte-specific nuclear hormone receptor, PPAR gamma, that stimulates the conversion of these fibroblasts into committed preadipocytes
- CEBPB increases the expression of KLF5 by transcriptional regulation (indirect).
  Evidence (PMID 16054042; Mus musculus): Klf5 expression is induced by c/ebpbeta and delta. KLF5, in turn, acts in concert with c/ebpbeta/delta to activate the ppargamma2 promoter.
- CEBPB up-regulates the quantity of SREBF1 by transcriptional regulation.
  Evidence (PMID 22355693; Mus musculus): These results show that GSK3β is involved in regulating phosphorylation and activation of C/EBPβ and that this transcription factor is required to transactivate srebf1a expression, leading to the early steps of adipogenesis
- RXRA (Retinoic acid receptor RXR-alpha) up-regulates PPARG by binding.
  Evidence (PMID 11237216; Homo sapiens): Although the three ppar subtypes are closely related and bind to similar dna response elements as heterodimers with the 9-cis retinoic acid receptor rxr, each subserves a distinct physiology
- PPARG (Peroxisome proliferator-activated receptor gamma) up-regulates Adipogenesis (phenotype) (indirect).
  Evidence (PMID 16150867; Mus musculus): Adipocyte differentiation is regulated largely through the actions of the peroxisome proliferator-activated receptor (PPAR) gamma nuclear receptor
- PPARG up-regulates the activity of CEBPA by transcriptional regulation (indirect).
  Evidence (PMID 16431920; Mus musculus, MEF cell, 3T3-L1 cell, 3T3-Swiss albino cell; Dislodging hdac1 from the promoter): These data suggest that c/ebp beta activates a single unified pathway of adipogenesis involving its stimulation of ppargamma expression, which then activates c/ebp alpha expression by dislodging hdac1 from the promoter for degradation in the proteasome
- CEBPA (CCAAT/enhancer-binding protein alpha) up-regulates the quantity of CEBPA by transcriptional regulation.
  Evidence (PMID 11283671; Homo sapiens, myeloid leukemia cell): Here, we demonstrate that C/EBPα indeed activates its promoter in transient transfection assays in myeloid cells.
- CEBPA up-regulates Adipogenesis (phenotype) (indirect).
  Evidence (PMID 17139329; Mus musculus): C/EBPα induces many adipocyte genes directly, and in vivo studies indicate an important role for this factor in the development of adipose tissue.
  Evidence (PMID 25451943; Mus musculus, 3T3-L1 cell): Adipogenesis is controlled by a transcriptional cascade composed of a large number of transcriptional factors, among which CCAAT/enhancer-binding protein (C/EBP) ² plays an essential role.
- CEBPD (CCAAT/enhancer-binding protein delta) increases the expression of PPARG by transcriptional regulation (indirect).
  Evidence (PMID 10649448; Mus musculus, 3T3-L1 cell): We conclude that glucocorticoid-induced adipogenesis from bone marrow stromal cells is mediated through a reaction cascade in which dexamethasone transcriptionally activates C/EBPdelta; C/EBPdelta then binds to PPARgamma2 promoter and transactivates PPARgamma2 gene expression.
- CEBPD increases the expression of KLF5 by transcriptional regulation (indirect).
  Evidence (PMID 16054042; Mus musculus): Klf5 expression is induced by c/ebpbeta and delta. KLF5, in turn, acts in concert with c/ebpbeta/delta to activate the ppargamma2 promoter.
- KLF5 (Krueppel-like factor 5) up-regulates PPARG by transcriptional regulation (indirect).
  Evidence (PMID 16054042; Mus musculus): Klf5 expression is induced by c/ebpbeta and delta. KLF5, in turn, acts in concert with c/ebpbeta/delta to activate the ppargamma2 promoter.
- SREBF1 (Sterol regulatory element-binding protein 1) up-regulates the activity of PPARG (indirect).
  Evidence (PMID 9539737; Mus musculus): Finally, we demonstrate directly that cells expressing ADD1/SREBP1 produce and secrete lipid molecule(s) that bind directly to PPARgamma, displacing the binding of radioactive thiazolidinedione ligands

Genes: CEBPA, CEBPB, CEBPD, CREB1, FOXO1, GATA2, GATA3, KLF5, NR3C1, PPARG, RXRA, RXRB, SREBF1